EC 1.8.5.3: dimethylsulfoxide reductase (BRENDA) (part 4 of 4)

Localisation:
- endoplasmic reticulum (overexpression of membrane anchor subunit DmsC tagged with a dystrophin-specific amino acid sequence in COS-1 or Mc-RH777 cells, results in localization to endoplasmic reticulum); Escherichia coli [Turner 1997]
- membrane; Actinobacillus pleuropneumoniae [Baltes 2003]
- membrane (membrane-intrinsic subunit DmsC is necessary for anchoring, stability, and electron transport. The C-terminal region of DmsB appears to interact with the anchor peptide and facilitates the membrane assembly of the catalytic dimer); Escherichia coli [Sambasivarao 1991]
- membrane (the terminal reductase and the dehyrogenases linking the various electron donors to the electron transport chain are membrane bound); Escherichia coli [Miguel 1991]
- outer membrane type I DMSO reductase; Shewanella piezotolerans [Xiong 2017]
- periplasmic space type VI DMSO reductase; Shewanella piezotolerans [Xiong 2017]
- the type I DMSO reductase is localized on the outer leaflet of the outer membrane, whereas the type VI DMSO reductase is located within the periplasmic space, type I DMSO reductase tends to be localized extracellularly; Shewanella piezotolerans [Xiong 2017]

Source tissue:
- growth of wild-type and mutant WP3 strains with DMSO as the sole electron acceptor, overview; Shewanella piezotolerans [Xiong 2017]

Post-translational modification:
- proteolytic modification the molybdenum cofactor is necessary for proteolytic processing of the precursor to the mature enzyme on the periplasmic side of the membrane, whereas binding of the precursor to the membrane and translocation across it can occur in the absence of the cofactor; Cereibacter sphaeroides [Masui 1992]

Variants:
- a Hi2019DELTAdmsA strain does not show any defects in anaerobic growth on chemically defined medium (CDM), and viability is also unaffected. Although Hi2019DELTAdmsA exhibits increased biofilm formation in vitro and greater resistance to hypochlorite killing compared to the isogenic wild-type strain, its survival in contact with primary human neutrophils, in infections of cultured tissue cells, or in a mouse model of lung infection is reduced compared to wild-type, Hi2019WT. The tissue cell infection model reveals a 2fold decrease in intracellular survival, while in the mouse model of lung infection Hi2019DELTAdmsA is strongly attenuated and below detection levels at 48 h post-inoculation. While Hi2019WT is recovered in approximately equal numbers from bronchoalveolar lavage fluid (BALF) and lung tissue, survival of Hi2019DELTAdmsA is reduced in lung tissue compared to BALF samples, indicating that Hi2019DELTAdmsA has reduced access to or survival in the intracellular niche; Haemophilus influenzae [Dhouib 2021]
- construction of a number of strains lacking portions of the chromosomal dmsABC operon. The mutant strains fail to grow anaerobically on glycerol minimal medium with dimethyl sulfoxide as the sole terminal oxidant but exhibit normal growth with nitrate, fumarate, and trimethylamine N-oxide. In vivo complementation of the mutant with plasmids carrying various dms genes, singly or in combination, reveal that the expression of all three subunits is essential to restore anaerobic growth. Expression of the DmsAB subunits without DmsC results in accumulation of the catalytically active dimer in the cytoplasm. The dimer is thermolabile and catalyzes the reduction of various substrates in the presence of artificial electron donors. Dimethylnaphthoquinol is oxidized only by the holoenzyme. Results suggest that the membrane-intrinsic subunit is necessary for anchoring, stability, and electron transport. The C-terminal region of DmsB appears to interact with the anchor peptide and facilitates the membrane assembly of the catalytic dimer; Escherichia coli [Sambasivarao 1991]
- molybdopterin enzyme periplasmic nitrate reductase (NapA, EC 1.9.6.1) is utilized as a vehicle to understand the substrate preference and delineate the kinetic underpinning of the differences imposed by exchanging the molybdenum ligands. The Mo-coordinating residue mutant C176D of NapA (EC 1.9.6.1), constructed by site-directed mutagenesis, is active with DMSO (and artificial cosubstrate methyl viologen), while the wild-type NapA is not. Kinetic consequences of the exchange of the endogenous ligand to molybdenum with other ligands within the cofactor of DMSO reductase family enzymes, overview. The C176D NapA variant shows attenuated nitrate reductase activity with a kcat 17times lower than the native NapA enzyme and a Km for nitrate that is 1.5times higher than the Km for nitrate reduction by the C176S NapA variant. Proposed interaction of the Asp ligand with bound DMSO compared to a Cys ligand at the active site in NapA variants; Escherichia coli [Mintmier 2021]
- overexpression of a subunit DmsC-dystrophin-specific amino acid sequence construct is toxic to Escherichia coli cells. Toxicity may be overcome by expression in a F0F1-ATPase mutant strain. Overexpression in COS-1 or McA-RH777 cells is not toxic and protein is localized to the endoplasmic reticulum; Escherichia coli [Turner 1997]
- A178Q (mutation in subunit DmsA. About 1200% of wild-type catalytic efficiency); Escherichia coli [Simala-Grant 1998]
- A178Q (mutation in subunit DmsA. Mutant is functionally impairment, with abnormal anaerobic growth with dimethylsulfoxide as the sole terminal acceptor, in a recombinant strain deleted for chromosomal dmsABC); Escherichia coli [Simala-Grant 1998]
- A181T (mutation in subunit DmsA. About 300% of wild-type catalytic efficiency); Escherichia coli [Simala-Grant 1998]
- C102S mutation in electron transfer subunit DmsB. Iron-sulfur centre FS4 is assembled as a [3Fe-4S] cluster. The midpoint potential of FS4[3Fe-4S] is insensitive to inhibitor 2-n-heptyl-4-hydroxyquinoline N-oxide as well as to changes in pH from 5 to 7; Escherichia coli [Cheng 2005]
- C38S (the spin-spin interaction between the reduced [4Fe-4S] cluster of subunit DmsB and the Mo(V) of the molybdo bis(molybdopterin guanine dinucleotide) cofactor of subunit DmsA is significantly modified in DmsA-C38S mutant that contains a [3Fe-4S] cluster in DmsA. In ferricyanide-oxidized glycerol-inhibited DmsAC38SBC, there is no detectable interaction between the oxidized [3Fe-4S] cluster and the molybdo bis(molybdopterin guanine dinucleotide) cofactor); Escherichia coli [Rothery 1999]
- C59S mutantion renders enzyme maturation sensitive to molybdenum cofactor availability. Residue C59 is a ligand to the FS0 [4Fe-4S] cluster. In the presence of trace amounts of molybdate, the C59S variant assembles normally to the cytoplasmic membrane and supports respiratory growth on DMSO, although the ground state of FS0 as determined by EPR is converted from high-spin, S = 3/2, to low-spin, S = 1/2. In the presence of the molybdenum antagonist tungstate, wild-type enzyme lacks molybdo-bis(pyranopterin guanine dinucleotide), but is translocated via the Tat translocon and assembles on the periplasmic side of the membrane as an apoenzyme. The C59S variant cannot overcome the dual insults of amino acid substitution plus lack of molybdo-bis(pyranopterin guanine dinucleotide) , leading to degradation of the DmsABC subunits; Escherichia coli [Tang 2013]
- D95A mutation in electron transfer subunit DmsB; Escherichia coli [Cheng 2005]
- D95A/C102S mutation in electron transfer subunit DmsB. Iron-sulfur centre FS4 is assembled as a [3Fe-4S] cluster; Escherichia coli [Cheng 2005]
- D95K/C102S mutation in electron transfer subunit DmsB. Iron-sulfur centre FS4 is assembled as a [3Fe-4S] cluster; Escherichia coli [Cheng 2005]
- D97A mutation in electron transfer subunit DmsB; Escherichia coli [Cheng 2005]
- D97A/C102S mutation in electron transfer subunit DmsB. Iron-sulfur centre FS4 is assembled as a [3Fe-4S] cluster; Escherichia coli [Cheng 2005]
- DELTAN21 (mutant prevents molybdo-bis(pyranopterin guanine dinucleotide) binding and results in a degenerate [3Fe-4S] clusterform being assembled); Escherichia coli [Tang 2011]
- G167N (mutation in subunit DmsA. About 20% of wild-type catalytic efficiency); Escherichia coli [Simala-Grant 1998]
- G167N (mutation in subunit DmsA. Mutant is functionally impairment, with abnormal anaerobic growth with dimethylsulfoxide as the sole terminal acceptor, in a recombinant strain deleted for chromosomal dmsABC); Escherichia coli [Simala-Grant 1998]
- G190D (mutation in subunit DmsA. About 80% of wild-type catalytic efficiency); Escherichia coli [Simala-Grant 1998]
- G190V (mutation in subunit DmsA. About 180% of wild-type catalytic efficiency); Escherichia coli [Simala-Grant 1998]
- H106A mutation in electron transfer subunit DmsB; Escherichia coli [Cheng 2005]
- H106A/C102S mutation in electron transfer subunit DmsB. Iron-sulfur centre FS4 is assembled as a [3Fe-4S] cluster; Escherichia coli [Cheng 2005]
- H106E mutation in electron transfer subunit DmsB; Escherichia coli [Cheng 2005]
- H106E/C102S mutation in electron transfer subunit DmsB. Iron-sulfur centre FS4 is assembled as a [3Fe-4S] cluster; Escherichia coli [Cheng 2005]
- H106I/C102S 2 mutation in electron transfer subunit DmsB. Iron-sulfur centre FS4 is assembled as a [3Fe-4S] cluster; Escherichia coli [Cheng 2005]
- H65R (mutation in subunit DmsC. Mutant blocks binding of the menaquinol analogue 2-n-heptyl-4-hydroxyquinoline-N-oxide to the protein); Escherichia coli [Zhao 1998]
- H85F mutation in electron transfer subunit DmsB; Escherichia coli [Cheng 2005]
- H85F/C102S mutation in electron transfer subunit DmsB. Iron-sulfur centre FS4 is assembled as a [3Fe-4S] cluster; Escherichia coli [Cheng 2005]
- H85T mutation in electron transfer subunit DmsB; Escherichia coli [Cheng 2005]
- H85T/C102S mutation in electron transfer subunit DmsB. Iron-sulfur centre FS4 is assembled as a [3Fe-4S] cluster; Escherichia coli [Cheng 2005]
- K77A mutation in electron transfer subunit DmsB; Escherichia coli [Cheng 2005]
- K77A/C102S mutation in electron transfer subunit DmsB. Iron-sulfur centre FS4 is assembled as a [3Fe-4S] cluster; Escherichia coli [Cheng 2005]
- M147I (mutation in subunit DmsA. About 65% of wild-type catalytic efficiency); Escherichia coli [Simala-Grant 1998]
- M147L (mutation in subunit DmsA. About 50% of wild-type catalytic efficiency); Escherichia coli [Simala-Grant 1998]
- P80A mutation in electron transfer subunit DmsB; Escherichia coli [Cheng 2005]
- P80A/C102S mutation in electron transfer subunit DmsB. Iron-sulfur centre FS4 is assembled as a [3Fe-4S] cluster; Escherichia coli [Cheng 2005]
- P80D mutation in electron transfer subunit DmsB; Escherichia coli [Cheng 2005]
- P80H mutation in electron transfer subunit DmsB; Escherichia coli [Cheng 2005]
- Q179I (mutation in subunit DmsA. About 500% of wild-type catalytic efficiency); Escherichia coli [Simala-Grant 1998]
- Q179I (mutation in subunit DmsA. Mutant is functionally impairment, with abnormal anaerobic growth with dimethylsulfoxide as the sole terminal acceptor, in a recombinant strain deleted for chromosomal dmsABC); Escherichia coli [Simala-Grant 1998]
- R103A mutation in electron transfer subunit DmsB; Escherichia coli [Cheng 2005]
- R103A/C102S mutation in electron transfer subunit DmsB. Iron-sulfur centre FS4 is assembled as a [3Fe-4S] cluster; Escherichia coli [Cheng 2005]
- R149C (mutation in subunit DmsA. About 50% of wild-type catalytic efficiency); Escherichia coli [Simala-Grant 1998]
- R217Q (mutation in subunit DmsA. About 2.7% of wild-type catalytic efficiency); Escherichia coli [Simala-Grant 1998]
- R217Q (mutation in subunit DmsA. Mutant is functionally impairment, with abnormal anaerobic growth with dimethylsulfoxide as the sole terminal acceptor, in a recombinant strain deleted for chromosomal dmsABC); Escherichia coli [Simala-Grant 1998]
- R61K (molybdo-bis(pyranopterin guanine dinucleotide) content is 90% of wild-type, decrease in specific activity); Escherichia coli [Tang 2011]
- R77S (DmsA-R77S mutant, the spin-spin interaction between the reduced [4Fe-4S] cluster of subunit DmsB and the Mo(V) of the molybdo bis(molybdopterin guanine dinucleotide) cofactor of subunit DmsA is eliminated); Escherichia coli [Rothery 1999]
- S176A/C102S (double mutant DmsA-S176A and DmsB-C102S, contains an engineered [3Fe-4S] cluster in DmsB, no significant paramagnetic interaction is detected between the oxidized [3Fe-4S] cluster and the Mo(V)); Escherichia coli [Rothery 1999]
- S81G mutation in electron transfer subunit DmsB; Escherichia coli [Cheng 2005]
- S81H mutation in electron transfer subunit DmsB; Escherichia coli [Cheng 2005]
- T148S (mutation in subunit DmsA. About 150% of wild-type catalytic efficiency); Escherichia coli [Simala-Grant 1998]
- T148S (mutation in subunit DmsA. Mutant shows altered kinetic parameters for pyridine N-oxide and dimethylsulfoxide, with Km and kcat decreasing and increasing approximately fourfold,respectively); Escherichia coli [Simala-Grant 1998]
- to investigate whether the subunits from these two DMSO reductases are interchangeable, two unmarked double in-frame DELTAdmsA1/DELTAdmsB6 and DELTAdmsA6/DELTAdmsB1 deletion mutants are constructed. Physiological assays demonstrate that the two double mutants lose the ability to utilize DMSO for anaerobic growth under different conditions. Moreover, transcriptional analyses reveal that deletion of the individual gene does not eliminate the expression of other genes within the same gene cluster. The loss of DMSO-dependent growth of the DELTAdmsA1/DELTAdmsB6 and DELTAdmsA6/DELTAdmsB1 mutants can be rescued by introduction of dmsA1 and dmsA6, respectively. Two complemented strains (the DELTAdmsA1/DELTAdmsB6-dmsA1-C and DELTAdmsA6/DELTAdmsB1-dmsA6-C strains [where -C refers to complementation]) are generated. The introduction of either dmsA1 into the DELTAdmsA1/DELTAdmsB6 mutant or dmsA6 into the DELTAdmsA6/DELTAdmsB1 mutant partially restores the ability of these double mutants to utilize DMSO for anaerobic growth. Growth curves of wild-type and mutant WP3 strains with DMSO as the sole electron acceptor, overview. Mutational analysis of subcellular localization of isozymes; Shewanella piezotolerans [Xiong 2017]
- V20Y/DELTAN21/P27G (introduction of a type I Cys group, mutations eliminate both molybdo-bis(pyranopterin guanine dinucleotide) binding and detection of a FSo cluster by EPR); Escherichia coli [Tang 2011]
- V20Y/DELTAN21/P27G/R61K (addtion of mutation R61K to mutant V20Y/DELTAN21/P27G partially rescues molybdo-bis(pyranopterin guanine dinucleotide) insertion); Escherichia coli [Tang 2011]
- W116F (residue W116 forms a hydrogen bond with a single oxo ligand bound to the molybdenum ion. Mutation of this residue to phenylalanine affects the UV/visible spectrum of the purified MoVI form of dimethylsulfoxide reductase resulting in the loss of the characteristic transition at 720 nm); Rhodobacter capsulatus [Ridge 2004]
- W191G (mutation in subunit DmsA. About 80% of wild-type catalytic efficiency); Escherichia coli [Simala-Grant 1998]
- W357C (mutation in subunit DmsA. About 100% of wild-type catalytic efficiency); Escherichia coli [Simala-Grant 1998]
- W357F (mutation in subunit DmsA. About 40% of wild-type catalytic efficiency); Escherichia coli [Simala-Grant 1998]
- W357Y (mutation in subunit DmsA. About 60% of wild-type catalytic efficiency); Escherichia coli [Simala-Grant 1998]
- Y104A mutation in electron transfer subunit DmsB; Escherichia coli [Cheng 2005]
- Y104A/C102S mutation in electron transfer subunit DmsB. Iron-sulfur centre FS4 is assembled as a [3Fe-4S] cluster; Escherichia coli [Cheng 2005]
- Y104D mutation in electron transfer subunit DmsB; Escherichia coli [Cheng 2005]
- Y104D/C102S mutation in electron transfer subunit DmsB. Iron-sulfur centre FS4 is assembled as a [3Fe-4S] cluster. Mutant dramatically lower s the midpoint potential of iron-sulfur centre FS4[3Fe-4S] from 275 to 150 mV. The midpoint potential of FS4 increases in the presence of 2-n-heptyl-4-hydroxyquinoline N-oxide and decreasing pH; Escherichia coli [Cheng 2005]
- Y104D/H106F/C102S mutation in electron transfer subunit DmsB. Iron-sulfur centre FS4 is assembled as a [3Fe-4S] cluster; Escherichia coli [Cheng 2005]
- Y104E mutation in electron transfer subunit DmsB; Escherichia coli [Cheng 2005]
- Y104E/C102S mutation in electron transfer subunit DmsB. Iron-sulfur centre FS4 is assembled as a [3Fe-4S] cluster. Mutant dramatically lower s the midpoint potential of iron-sulfur centre FS4[3Fe-4S] from 275 to 145 mV; Escherichia coli [Cheng 2005]
- Y114A (mutation in direction of the active site of trimethylamine-N-oxide reduxtase. Mutation results in decreased specificity for S-oxides and an increased specificity for trimethylamine-N-oxide); Cereibacter sphaeroides [Johnson 2001]
- Y114F (mutation in direction of the active site of tiomethylamine-N-oxide reduxtase. Mutation results in decreased specificity for S-oxides and an increased specificity for trimethylamine-N-oxide); Cereibacter sphaeroides [Johnson 2001]

Subunits:
- the DmsAB dimer is thermolabile and catalyzes the reduction of various substrates in the presence of artificial electron donors. Results suggest that the membrane-intrinsic subunit DmsC is necessary for anchoring, stability, and electron transport. The C-terminal region of DmsB appears to interact with the anchor peptide and facilitates the membrane assembly of the catalytic dimer; Escherichia coli [Sambasivarao 1991]
- x * 85,033, calculated; Rhodobacter capsulatus [Schneider 1996]
- x * 90000, calculated; Actinobacillus pleuropneumoniae [Baltes 2003]

Molecular weight:
- 90000 Da (x * 90000, calculated); Actinobacillus pleuropneumoniae [Baltes 2003]

pH optimum:
- 6 (recombinant NapA mutant C176D); Escherichia coli [Mintmier 2021]
- 6-7.5 (assay at); Cereibacter sphaeroides [Pacheco 2018]
- 6.5 (reduction of dimethyl sulfoxide); Rhodobacter capsulatus [Adams 1999]
- 8.3 (oxidation of dimethyl sulfide); Rhodobacter capsulatus [Adams 1999]

pH range:
- 5-9 (activity range, recombinant NapA mutant C176D); Escherichia coli [Mintmier 2021]

Temperature optimum:
- 25 °C (assay at); Escherichia coli [Mintmier 2021]

Thermal stability:
- 70 °C (15 min, inactivation); Escherichia coli [Daruwala 1991]

Crystal structure:
- damaged enzyme form derived from an intermediate formed by reaction of DMSOR with dimethylsulfide and reaction with oxygen, to 2.0 A resolution. All four thiolate ligands and Ogamma of serine-147 remain coordinated to molybdenum, there are no terminal oxygen ligands and molybdenum is Mo(VI); Rhodobacter capsulatus [Bray 2001]
- oxidized Mo(VI)-form, to 3.5 A resolution. Presence of a monooxo molybdenum cofactor containing two molybdopterin guanine dinucleotides that asymmetrically coordinate the molybdenum through their dithiolene groups. One of the pterins exhibits different coordination modes to the molybdenum between the oxidized and reduced states, whereas the side chain oxygen of Ser147 coordinates the metal in both states; Cereibacter sphaeroides [Schindelin 1996]
- protein with tungsten in place of molybdenum, to 2.0 A resolution; Rhodobacter capsulatus [Stewart 2000]
- to 1.88 A resolution, space group P41212. Spherical protein, consists of four domains with a funnel-like cavity that leads to the freely accessible metal-ion redox center. The bis(molybdopterin guanine dinucleotide) molybdenum cofactor of the single chain protein has the molybdenum ion bound to the cis-dithiolene group of only one molybdopterin guanine dinucleotide molecule. Three additional ligands, two oxo groups and the oxygen of a serine side-chain, are bound to the molybdenum ion. The second molybdopterin system is not part of the ligand sphere of the metal center; Rhodobacter capsulatus [Schneider 1996]
- X-ray absorption spectroscopic analysis of the molybdenum active site of Escherichia coli dimethyl sulfoxide reductase contained within its native membranes.The oxidized active site has four Mo-S ligands at 2.43 A, one Mo=O at 1.71 A, and a longer Mo-O at 1.90 A. The oxidized enzyme is a monooxomolybdenum(VI) species coordinated by two molybdopterin dithiolenes and a serine. Results suggest that the form found in vivo is the monooxobis(molybdopterin) species; Escherichia coli [George 2007a]
- x-ray absorption spectroscopy study. Dimethyl sulfoxide reductase reduced with trimethylarsine is structurally analogous to the physiologically relevant dimethyl sulfide reduced dimethyl suldfoxide reductase. These species should be regarded as formal MoIV species with a classical coordination complex of trimethylarsine oxide, with no special structural distortions. The similarity of the trimethylarsine and dimethyl sulfide complexes suggests that the dimethyl sulfide reduced enzyme possesses a classical coordination of DMSO with no special elongation of the S-O bond; Cereibacter sphaeroides [George 2007b]

Cloning:
- co-transcription of dmsABCDE genes, quantitative RT-PCR enzyme expression analysis; Haemophilus influenzae [Dhouib 2021]
- expression in Escherichia coli; Cereibacter sphaeroides, Rhodobacter capsulatus [Johnson 2001, Stewart 2000]
- gene dms, recombinant expression of wild-type dmsA1 and dmsB6 and mutant enzymes in wild-type and mutant lines of Shewanella piezotolerans Shewanella piezotolerans; Shewanella piezotolerans [Xiong 2017]
- gene dmsA, DNA and amino acid sequence comparisons and phylogenetic analysis, detailed overview; Escherichia coli [Wells 2020]

Purification:
- native Mo-DMSOR and engineered W-DMSOR, the latter from cell-free supernatant by ultracentrifugation at 150000 x g, ammonium sulfate fractionation, reduction with sodium dithionite followed by reoxidation with DMSO, hydrophobic interaction chromatography, and desalting gel filtration, followed by two different steps of anion exchange chromatography and ultrafiltration; Cereibacter sphaeroides [Pacheco 2018]

Names used:
- see also Ec 1.9.6.1; Escherichia coli [Mintmier 2021]
- dimethyl sulfoxid reductase; Rhodobacter capsulatus [Kc 2021]
- dimethyl sulfoxide reductase; Escherichia coli, Rhodobacter capsulatus, Cereibacter sphaeroides [Mintmier 2021, Kirk 2020, Wells 2020]
- dimethyl sulfoxide/trimethylamine N-oxide reductase; Rhodobacter capsulatus [Li 2013]
- dimethyl sulfoxie reductase; Cereibacter sphaeroides [Kc 2021]
- dms; Shewanella piezotolerans [Xiong 2017]
- DmsA; Escherichia coli, Cereibacter sphaeroides, Halobacterium salinarum [Tang 2013, Kc 2021, Miralles-Robledillo 2019, Kirk 2020, Wells 2020]
- DmsABC; Escherichia coli [Simala-Grant 1996, Tang 2011]
- DmsABC sulfoxide reductase; Haemophilus influenzae [Dhouib 2021]
- DmsC; Escherichia coli [Turner 1997]
- DMSO reductase; Rhodobacter capsulatus, Escherichia coli, Shewanella piezotolerans, Halobacterium salinarum, Cereibacter sphaeroides [Hernandez-Marin 2010, Ha 2014, Xiong 2017, Miralles-Robledillo 2019, Pacheco 2018, Mintmier 2021, Kirk 2020, Wells 2020]
- DMSOR; Rhodobacter capsulatus, Escherichia coli, Cereibacter sphaeroides [Adams 1999, Bray 2001, Ha 2014, Kc 2021, Mintmier 2021, Kirk 2020, Wells 2020]
- dorA; Rhodobacter capsulatus [Kc 2021, Kirk 2020]
- respiratory dimethyl sulfoxide reductase; Escherichia coli [Wells 2020]

Organism:
- isolated from west Pacific deep-sea sediments at a water depth of 1914 m [Xiong 2017]

References:
[Schneider 1996] Schneider, F.; Lowe, F.; Huber, R.; Schindelin, H.; Kisker, C.; Knablein, J. Crystal structure of dimethyl sulfoxide reductase from Rhodobacter capsulatus at 1.88 Ang resolution (1996), J. Mol. Biol., 263, 53-69.
[Adams 1999] Adams, B.; Smith, A.T.; Bailey, S.; McEwan, A.G.; Bray, R.C. Reactions of dimethylsulfoxide reductase from Rhodobacter capsulatus with dimethyl sulfide and with dimethyl sulfoxide: complexities revealed by conventional and stopped-flow spectrophotometry (1999), Biochemistry, 38, 8501-8511.
[Bray 2001] Bray, R.C.; Adams, B.; Smith, A.T.; Richards, R.L.; Lowe, D.J.; Bailey, S. Reactions of dimethylsulfoxide reductase in the presence of dimethyl sulfide and the structure of the dimethyl sulfide-modified enzyme (2001), Biochemistry, 40, 9810-9820.
[Cheng 2005] Cheng, V.W.; Rothery, R.A.; Bertero, M.G.; Strynadka, N.C.; Weiner, J.H. Investigation of the environment surrounding iron-sulfur cluster 4 of Escherichia coli dimethylsulfoxide reductase (2005), Biochemistry, 44, 8068-8077.
[Miguel 1991] Miguel, L.; Meganthan, R. Electron donors and the quinone involved in dimethyl sulfoxide reduction in Escherichia coli (1991), Curr. Microbiol., 22, 109-115.
[Simala-Grant 1998] Simala-Grant, J.L.; Weiner, J.H. Modulation of the substrate specificity of Escherichia coli dimethylsulfoxide reductase (1998), Eur. J. Biochem., 251, 510-515.
[Ridge 2004] Ridge, J.P.; Aguey-Zinsou, K.F.; Bernhardt, P.V.; Hanson, G.R.; McEwan, A.G. The critical role of tryptophan-116 in the catalytic cycle of dimethylsulfoxide reductase from Rhodobacter capsulatus (2004), FEBS Lett., 563, 197-202.
[Daruwala 1991] Daruwala, R.; Meganathan, R. Dimethyl sulfoxide reductase is not required for trimethylamine N-oxide reduction in Escherichia coli (1991), FEMS Microbiol. Lett., 83, 255-259.
[Baltes 2003] Baltes, N.; Hennig-Pauka, I.; Jacobsen, I.; Gruber, A.; Gerlach, G. Identification of dimethyl sulfoxide reductase in Actinobacillus pleuropneumoniae and its role in infection (2003), Infect. Immun., 71, 6784-6792.
[George 2007a] George, G.; Doonan, C.; Rothery, R.; Boroumand, N.; Weiner, J. X-ray absorption spectroscopic characterization of the molybdenum site of Escherichia coli dimethyl sulfoxide reductase (2007), Inorg. Chem., 46, 2-4.
[George 2007b] George, G.; Nelson, K.; Harris, H.; Doonan, C.; Rajagopalan, K. Interaction of product analogues with the active site of Rhodobacter sphaeroides dimethyl sulfoxide reductase (2007), Inorg. Chem., 46, 3097-3104.
[Sambasivarao 1991] Sambasivarao, D.; Weiner, J. Dimethyl sulfoxide reductase of Escherichia coli: An investigation of function and assembly by use of in vivo complementation (1991), J. Bacteriol., 173, 5935-5943.
[Zhao 1998] Zhao, Z.; Weiner, J. Interaction of 2-n-heptyl-4-hydroxyquinoline-N-oxide with dimethyl sulfoxide reductase of Escherichia coli (1998), J. Biol. Chem., 273, 20758-20763.
[Rothery 1999] Rothery, R.A.; Trieber, C.A.; Weiner, J.H. Interactions between the molybdenum cofactor and iron-sulfur clusters of Escherichia coli dimethylsulfoxide reductase (1999), J. Biol. Chem., 274, 13002-13009.
[Johnson 2001] Johnson, K.; Rajagopalan, K. An active site tyrosine influences the ability of the dimethyl sulfoxide reductase family of molybdopterin enzymes to reduce S-oxides (2001), J. Biol. Chem., 276, 13178-13185.
[Stewart 2000] Stewart, L.J.; Bailey, S.; Bennett, B.; Charnock, J.M.; Garner, C.D.; McAlpine, A.S. Dimethylsulfoxide reductase: an enzyme capable of catalysis with either molybdenum or tungsten at the active site (2000), J. Mol. Biol., 299, 593-600.
[Simala-Grant 1996] Simala-Grant, J.; Weiner, J. Kinetic analysis and substrate specificity of Escherichia coli dimethyl sulfoxide reductase (1996), Microbiology, 142, 3231-3239.
[Masui 1992] Masui, H.; Fukase, Y.; Satoh, T. Accumulation on the cytoplasmic membrane of the precursor to dimethyl sulfoxide reductase in molybdenum cofactor-deficient mutants of Rhodobacter sphaeroides f. sp. denitrificans (1992), Plant Cell Physiol., 33, 463-469.
[Turner 1997] Turner, R.; Busaan, J.; Lee, J.; Michalak, M.; Weiner, J. Expression and epitope tagging of the membrane anchor subunit (DmsC) of Escherichia coli dimethyl sulfoxide reductase (1997), Protein Eng., 10, 285-290.
[Schindelin 1996] Schindelin, H.; Kisker, C.; Hilton, J.; Rajagopalan, K.; Rees, D. Crystal structure of DMSO reductase: Redox-linked changes in molybdopterin coordination (1996), Science, 272, 1615-1621.
[Tang 2013] Tang, H.; Rothery, R.A.; Weiner, J.H. A variant conferring cofactor-dependent assembly of Escherichia coli dimethylsulfoxide reductase (2013), Biochim. Biophys. Acta, 1827, 730-737.
[Hernandez-Marin 2010] Hernandez-Marin, E.; Ziegler, T. A kinetic study of dimethyl sulfoxide reductase based on density functional theory (2010), Can. J. Chem., 88, 683-693.
[Tang 2011] Tang, H.; Rothery, R.A.; Voss, J.E.; Weiner, J.H. Correct assembly of iron-sulfur cluster FS0 into Escherichia coli dimethyl sulfoxide reductase (DmsABC) is a prerequisite for molybdenum cofactor insertion (2011), J. Biol. Chem., 286, 15147-15154.
[Li 2013] Li, J.; Mata, R.; Ryde, U. Large density-functional and basis-set effects for the DMSO reductase catalyzed oxo-transfer reaction (2013), J. Chem. Theory Comput., 9, 1799-1807.
[Ha 2014] Ha, Y.; Tenderholt, A.L.; Holm, R.H.; Hedman, B.; Hodgson, K.O.; Solomon, E.I. Sulfur K-edge X-ray absorption spectroscopy and density functional theory calculations on monooxo Mo(IV) and bisoxo Mo(VI) bis-dithiolenes insights into the mechanism of oxo transfer in sulfite oxidase and its relation to the mechanism of DMSO reductase (2014), J. Am. Chem. Soc., 136, 9094-9105 .
[Xiong 2017] Xiong, L.; Jian, H.; Xiao, X. Deep-sea bacterium Shewanella piezotolerans WP3 has two dimethyl sulfoxide reductases in distinct subcellular locations (2017), Appl. Environ. Microbiol., 83, e01262-17 .
[Dhouib 2021] Dhouib, R.; Nasreen, M.; Othman, D.S.M.P.; Ellis, D.; Lee, S.; Essilfie, A.T.; Hansbro, P.M.; McEwan, A.G.; Kappler, U. The DmsABC sulfoxide reductase supports virulence in non-typeable Haemophilus influenzae (2021), Front. Microbiol., 12, 686833 .
[Kc 2021] Kc, K.; Yang, J.; Kirk, M.L. Addressing serine lability in a paramagnetic dimethyl sulfoxie reductase catalytic intermediate (2021), Inorg. Chem., 60, 9233-9237 .
[Miralles-Robledillo 2019] Miralles-Robledillo, J.M.; Torregrosa-Crespo, J.; Martinez-Espinosa, R.M.; Pire, C. DMSO reductase family phylogenetics and applications of extremophiles (2019), Int. J. Mol. Sci., 20, 3349 .
[Pacheco 2018] Pacheco, J.; Niks, D.; Hille, R. Kinetic and spectroscopic characterization of tungsten-substituted DMSO reductase from Rhodobacter sphaeroides (2018), J. Biol. Inorg. Chem., 23, 295-301 .
[Mintmier 2021] Mintmier, B.; McGarry, J.M.; Bain, D.J.; Basu, P. Kinetic consequences of the endogenous ligand to molybdenum in the DMSO reductase family a case study with periplasmic nitrate reductase (2021), J. Biol. Inorg. Chem., 26, 13-28 .
[Kirk 2020] Kirk, M.L.; Kc, K. Molybdenum and tungsten cofactors and the reactions they catalyze (2020), Met. Ions Life Sci., 20, 313-342 .
[Wells 2020] Wells, M.; Kanmanii, N.J.; Al Zadjali, A.M.; Janecka, J.E.; Basu, P.; Oremland, R.S.; Stolz, J.F. Methane, arsenic, selenium and the origins of the DMSO reductase family (2020), Sci. Rep., 10, 10946 .